Complex: FSHR-LHCGR complex
Species: Homo sapiens
Database: CORUM
Description: Signal crosstalk between distinct G protein-coupled receptors (GPCRs) is one mechanism that underlies pleiotropic signalling. Such crosstalk is also pertinent for GPCRs activated by gonadotrophic hormones; follicle-stimulating hormone (FSH) and luteinising hormone (LH), with specific relevance to female reproduction. Gonadotrophin receptor crosstalk alters LH-induced G(alpha)q/11-calcium profiles. LH-induced calcium signals in both heterologous and primary human granulosa cells were prolonged by FSHR coexpression via influx of extracellular calcium in a receptor specific manner. LHR/FSHR crosstalk involves G(alpha)q/11 activation as a G(alpha)q/11 inhibitor abolished calcium responses. The enhanced LH-mediated calcium signalling induced by FSHR co-expression was dependent on intracellular calcium store release and involved G-beta-gamma. Biophysical analysis of receptor and G(alpha)q interactions indicated that ligand-dependent association between LHR and G(alpha)q was rearranged in the presence of FSHR, enabling FSHR to closely associate with G(alpha)q following LHR activation. LHR and FSHR formed constitutive heteromers at the plasma membrane. The ratio of LHR:FSHR in heterotetramers was specifically altered following LH treatment (PMID: 29396488).
Functions: follicle-stimulating hormone receptor activity; G protein-coupled receptor signaling pathway; sexual reproduction; luteinizing hormone signaling pathway; regulation of calcium-mediated signaling
Cell line: HEK 293 cells
Purification: bioluminescence resonance energy transfer
Reference: PMID 29396488

Subunits (2):
- FSHR (follicle stimulating hormone receptor): Follicle-stimulating hormone receptor
- LHCGR (luteinizing hormone/choriogonadotropin receptor): Lutropin-choriogonadotropic hormone receptor
